Text mining of the figure suggests these Homo sapiens genes: RBP1, CRABP1, CYP26A1

Caption: Biosynthesis and clearance pathway of all-trans retinoic acid (at-RA). a Retinol (vitamin A) complexes with cellular retinol binding proteins (CRBP) for intracellular transport. The first stage of at-RA synthesis is the conversion of retinol to retinaldehyde via the oxidative capacity of retinol dehydrogenase (RDH) family enzymes. Retinaldehyde reductases (RALR) can reverse this process as a rate limiting step in at-RA production and reduce retinaldehyde back to retinol. Finally, retinaldehyde is oxidised to at-RA upon the activity of retinaldehyde dehydrogenases (RALDH) and binds to its own cellular transport protein (CRABP). b Once synthesised at-RA may signal in an autocrine or paracrine manner. CYP26 family enzymes can deactivate at-RA by catabolism into less bioactive compounds including 4-oxo retinoic acid and 18-hydroxy retinoic acid. This acts as a regulator of at-RA abundance and is important for maintenance of cellular homoeostasis
Paper: The role of the retinoids in schizophrenia: genomic and clinical perspectives. William R. Reay, et al. Mol Psychiatry. 2020;25(4):706-718. PMC7156347, Fig. 2
Pathway figure: Biosynthesis and clearance pathway of all-trans retinoic acid (at-RA)
